Reaction: S-Adenosyl-L-methionine + Loganate <-> S-Adenosyl-L-homocysteine + Loganin (SABIO-RK)
Pathways: Biosynthesis of secondary metabolites; Monoterpenoid biosynthesis
KEGG Reaction: R03554

Catharanthus roseus: loganate O-methyltransferase (EC 2.1.1.50), LAMT (B2KPR3). Source: Loganic Acid Methyltransferase: Insights into the Specificity of Methylation on an Iridoid Glycoside (PMID 29399933).
  - Loganate + S-Adenosyl-L-methionine => Loganin + S-Adenosyl-L-homocysteine; tissue leaf; rate law Michaelis-Menten; recombinant; 30 °C; concentration(Loganate) 5e-05 to 0.0026 M, concentration(unknown compound) 5e-07 M, kcat 0.31 ± 0.01 s^-1, concentration(S-Adenosyl-L-methionine) 0.0004 M, Km(Loganate) 0.000315 ± 3.5e-05 M, kcat/Km(Loganate) 996 M^-1 s^-1